# POPDC3
Organism: Homo sapiens
Identifier: Q9HBV1
Protein name: Popeye domain-containing protein 3

Regulation collected from pathway and interaction resources:
- Signalling regulators without a cited paper, each activates POPDC3: RHEB [KEGG]
- AR (Androgen receptor) regulates transcription of POPDC3 [HTRIdb; PMID 20610535]

Intercellular roles and location: intracellular, transmembrane